MNXR133843: UDP-N-acetylmuramoyl-tripeptide--D-alanyl-D-alanine ligase

Reaction: UDP-N-acetyl-alpha-D-muramoyl-L-alanyl-gamma-D-glutamyl-meso-2,6-diaminopimelate (MNXM1446) + ATP (MNXM3) + D-alanyl-(R)-lactate (MNXM8485) = UDP-N-acetylmuramoyl-L-alanyl-D-glutamyl-6-carboxy-L-lysyl-D-alanyl- D-lactate (MNXM169371) + ADP (MNXM40333) + phosphate (MNXM9)
Not balanced or not checked.
Compounds:
- UDP-N-acetyl-alpha-D-muramoyl-L-alanyl-gamma-D-glutamyl-meso-2,6-diaminopimelate (MNXM1446; chebi:83905), C35H51N7O26P2, charge -4, SMILES CC(=O)N[C@H]1[C@@H](OP(=O)([O-])OP(=O)([O-])OC[C@H]2O[C@@H](N3C=CC(=O)NC3=O)[C@H](O)[C@@H]2O)O[C@H](CO)[C@@H](O)[C@@H]1O[C@H](C)C(=O)N[C@@H](C)C(=O)N[C@H](CCC(=O)N[C@@H](CCC[C@@H]([NH3+])C(=O)[O-])C(=O)[O-])C(=O)[O-]
- ATP (MNXM3; chebi:30616), C10H12N5O13P3, charge -4, SMILES NC1=NC=NC2=C1N=CN2[C@@H]1O[C@H](COP(=O)([O-])OP(=O)([O-])OP(=O)([O-])[O-])[C@@H](O)[C@H]1O
- D-alanyl-(R)-lactate (MNXM8485; chebi:61166), C6H11NO4, charge 0, SMILES C[C@@H]([NH3+])C(=O)O[C@H](C)C(=O)[O-]
- UDP-N-acetylmuramoyl-L-alanyl-D-glutamyl-6-carboxy-L-lysyl-D-alanyl- D-lactate (MNXM169371; sabiorkM:23463)
- ADP (MNXM40333; chebi:456216), C10H12N5O10P2, charge -3, SMILES NC1=NC=NC2=C1N=CN2[C@@H]1O[C@H](COP(=O)([O-])OP(=O)([O-])[O-])[C@@H](O)[C@H]1O
- phosphate (MNXM9; chebi:43474), HO4P, charge -2, SMILES [H]OP(=O)([O-])[O-]
EC numbers: 6.3.2.10 (UDP-N-acetylmuramoyl-tripeptide--D-alanyl-D-alanine ligase)

The same reaction in each source database:
- SABIO-RK 9612: ATP + UDP-N-acetylmuramoyl-L-alanyl-D-gamma-glutamyl-meso-2,6- diaminopimelate + D-Alanyl-D-lactate = ADP + Phosphate + UDP-N-acetylmuramoyl-L-alanyl-D-glutamyl-6-carboxy-L-lysyl-D-alanyl- D-lactate
